Ethylene biosynthesis via S-adenosyl-L-methionine in Diospyros kaki (Kaki persimmon) (Diospyros chinensis)

Class: Alkene biosynthesis

Sub-pathway: ethylene from S-adenosyl-L-methionine
Step 2 of 2: 1-aminocyclopropane-1-carboxylate oxidase, gene DK-ACO1, UniProt Q8S932, EC 1.14.17.4
  1-aminocyclopropane-1-carboxylate + L-ascorbate + O2 = ethene + L-dehydroascorbate + hydrogen cyanide + CO2 + 2 H2O [RHEA:23640]
  Cofactors: Fe cation
